Schematic pathway showing the metabolic relationships between citrate and glucose
Citrate Metabolism by Enterococcus faecalis FAIR-E 229. Panagiotis Sarantinopoulos, et al. Appl Environ Microbiol. 2001 Dec;67(12):5482-5487. PMC93333, FIG. 1

Schematic pathway showing the metabolic relationships between citrate and glucose. 1, citrate lyase; 2, oxaloacetate decarboxylase; 3, lactate dehydrogenase; 4, acetolactate synthase; 5, acetolactate decarboxylase; 6, diacetyl/acetoin reductase; 7, pyruvate dehydrogenase complex; 8, pyruvate formate lyase; 9, acetate kinase; 10, alcohol dehydrogenase.

Candidate Homo sapiens genes, from OCR of the figure and alias matching: WDTC1
